OPI10, Opi10p (Saccharomyces cerevisiae S288c)

Lipid-related gene in the LIPID MAPS Proteome Database (LMP007372). Gene ID 854125. UniProt Q08202.

Synonyms: -
Function: Involved in phospholipid biosynthesis
Function: Involved in phospholipid biosynthesis. {ECO:0000269 PubMed:16582425}.
Similarity: Belongs to the OPI10 family
Similarity: Belongs to the OPI10 family. {ECO:0000305}.
Subcellular Location: Cytoplasm {ECO:0000269 PubMed:14562095}. Nucleus {ECO:0000269 PubMed:14562095}.
Subcellular Location: Cytoplasm . Nucleus .
GO process: inositol metabolic process (IMP); phospholipid biosynthetic process (IEA)
GO component: cytoplasm (IEA); nucleus (IEA)
Domains: DUF775